MNXR206407: reaction in the MetaNetX namespace

Reaction: beta-D-mannose 6-phosphate (MNXM1103551) = D-Mannose 1-phosphate (MNXM1560677) + 2 H(+) (MNXM1)
Mass and charge balanced.
Compounds:
- beta-D-mannose 6-phosphate (MNXM1103551; chebi:49728), C6H13O9P, charge 0, SMILES O=P(O)(O)OC[C@H]1O[C@@H](O)[C@@H](O)[C@@H](O)[C@@H]1O
- D-Mannose 1-phosphate (MNXM1560677; vmhM:man1p), C6H11O9P, charge -2, SMILES O=P([O-])([O-])OC1O[C@@H](CO)[C@H](O)[C@@H](O)[C@H]1O
- H(+) (MNXM1; mnx:PROTON), H, charge 1, SMILES [H+]

The same reaction in each source database:
- VMH PMANM: D-Mannose 1-phosphate => D-Mannose 6-phosphate
